butanoyl-CoA:acetate CoA-transferase
KEGG reaction R01179

Equation:
Butanoyl-CoA + Acetate <=> Butanoic acid + Acetyl-CoA

Compounds:
* Acetyl-CoA (C00024, C23H38N7O17P3S)
* Acetate (C00033, C2H4O2)
* Butanoyl-CoA (C00136, C25H42N7O17P3S)
* Butanoic acid (C00246, C4H8O2)

Substrate-product pairs:
* Acetyl-CoA / Acetate (RC00012)
* Butanoyl-CoA / Butanoic acid (RC00014)

Pathways:
* Butanoate metabolism (map00650)
* Metabolic pathways (map01100)

Enzymes:
* acetate CoA-transferase (EC 2.8.3.8)

Orthologs:
* acetate CoA/acetoacetate CoA-transferase alpha subunit (atoD, K01034): E. coli atoD
* acetate CoA/acetoacetate CoA-transferase beta subunit (atoA, K01035): E. coli atoA
* acetate CoA-transferase (ydiF, K19709): E. coli ydiF

Cross-references:
* RHEA: 30074
